IMP biosynthesis via de novo pathway in Pyrobaculum neutrophilum (strain DSM 2338 / JCM 9278 / NBRC 100436 / V24Sta) (Thermoproteus neutrophilus)

Class: Purine metabolism

Sub-pathway: 5-amino-1-(5-phospho-D-ribosyl)imidazole from N(2)-formyl-N(1)-(5-phospho-D-ribosyl)glycinamide
Step 1 of 2: Phosphoribosylformylglycinamidine synthase subunit PurL, gene purL (Tneu_1912), UniProt B1YBM5, EC 6.3.5.3
  N(2)-formyl-N(1)-(5-phospho-beta-D-ribosyl)glycinamide + L-glutamine + ATP + H2O = 2-formamido-N(1)-(5-O-phospho-beta-D-ribosyl)acetamidine + L-glutamate + ADP + phosphate + H(+) [RHEA:17129]
  Location: Cytoplasm
  Evidence for the pathway: by sequence model

Sub-pathway: 5-formamido-1-(5-phospho-D-ribosyl)imidazole-4-carboxamide from 5-amino-1-(5-phospho-D-ribosyl)imidazole-4-carboxamide (formate route)
Step 1 of 1: 5-formaminoimidazole-4-carboxamide-1-(beta)-D-ribofuranosyl 5'-monophosphate synthetase, gene purP (Tneu_1919), UniProt B1YBN2, EC 6.3.4.23
  5-amino-1-(5-phospho-beta-D-ribosyl)imidazole-4-carboxamide + formate + ATP = 5-formamido-1-(5-phospho-D-ribosyl)imidazole-4-carboxamide + ADP + phosphate [RHEA:24836]
  Cofactors: Mg(2+), Mn(2+)
  Function: Catalyzes the ATP- and formate-dependent formylation of 5-aminoimidazole-4-carboxamide-1-beta-d-ribofuranosyl 5'-monophosphate (AICAR) to 5-formaminoimidazole-4-carboxamide-1-beta-d-ribofuranosyl 5'-monophosphate (FAICAR) in the absence of folates.
  Evidence for the pathway: by sequence model
